Related mechanism by which CDK6 inhibitors, CDK7 inhibitors (YKL-5-124 or THZ1), and high expression of CDK9 regulate the tumor immune microenvironment
The roles of cell cycle proteins in regulating the tumor immune microenvironment. Qingbo Zhu, et al. Genes Dis. 2026 Jan;13(1). PMC12528906, F3

The related mechanism by which CDK6 inhibitors, CDK7 inhibitors (YKL-5-124 or THZ1), and high expression of CDK9 regulate the tumor immune microenvironment. (A) Cyclin D3/CDK6 specifically phosphorylates PTP1B and TCPTP, which become inactive if CDK6 is degraded or inhibited in tumors, leading to increased CD3ζ phosphorylation. As an important component of the CD3 protein complex, increased CD3ζ phosphorylation can promote the activation of TILs and the formation of memory T cells, leading to an increase in the number of IFN-γ and GzmB cytokines in the microenvironment. Therefore, CDK6 inhibition or degradation can reshape the tumor microenvironment and suppress tumor progression. (B) In small cell lung cancer, CDK7 inhibitor (YKL-5-124) inhibits MCMS complex assembly, enabling the induction of DNA replication defects and stress, as indicated by elevated γH2AX levels and increased micronucleus formation, which triggers the secretion of TNF-α, CXCL9/CXCL10, and other factors. YKL-5-124 treatment elicits a robust antitumor immune program through cooperation among dendritic cells (DCs), CD4+ T cells, and CD8+ T cells. (C) In non-small cell lung cancer, a CDK7 inhibitor (THZ1) can down-regulate the expression of PD-1 and PD-L1 by inhibiting the CDK7/p38α/MYC pathway, thereby enhancing antitumor immune responses. It can also inhibit extracellular lactate release in NSCLC cells, which in turn inhibits PD-L1 expression. As a result, the number of tumor-infiltrating CD8+ T cells increases, the secretion of IFN-γ is increased, and anti-tumor immunity is enhanced. (D) High expression of CDK9 in tumor cells modulates the CXCL12/CCL21/CXCR7 axis and thus participates in the formation of an immunosuppressive microenvironment, promotes the depletion of CD8+ T cells, and inhibits the infiltration of multiple types of immune cells

Possible Homo sapiens genes, matched automatically to the figure's text: CDK6, GZMB, CDK7, CCND3, CDK9, CD4, MYC, CXCL12, CCL21, CXCL9, CXCL10
